MNXR104687: Triacylglycerol acylhydrolase (18:1(11Z)/18:1(11Z)/18:3(5Z,9Z,12Z))

Reaction: 1,2-Diacyl-sn-glycerol (1,2-di-(11Z)-octadecenoyl, 18:1(11Z)/18:1(11Z)) (MNXM145577) + Pinolenic acid (18:3(5Z,9Z,12Z)) (MNXM145797) = Triacylglycerol (18:1(11Z)/18:1(11Z)/18:3(5Z,9Z,12Z)) (MNXM146640) + H2O (WATER)
Not balanced or not checked.

The same reaction in each source database:
- BiGG TAGAH18111Z18111Z1835Z9Z12Z (Triacylglycerol acylhydrolase (18:1(11Z)/18:1(11Z)/18:3(5Z,9Z,12Z))): H+ + 1,2-Diacyl-sn-glycerol (1,2-di-(11Z)-octadecenoyl, 18:1(11Z)/18:1(11Z)) + Pinolenic acid (18:3(5Z,9Z,12Z)) = H2O H2O + Triacylglycerol (18:1(11Z)/18:1(11Z)/18:3(5Z,9Z,12Z))
- ModelSEED rxn35115 (triacylglycerol acylhydrolase (18:1(11Z)/18:1(11Z)/18:3(5Z,9Z,12Z)); R_TAGAH18111Z18111Z1835Z9Z12Z): H2O + Triacylglycerol (18:1(11Z)/18:1(11Z)/18:3(5Z,9Z,12Z)) = H+ + 1,2-Diacyl-sn-glycerol (1,2-di-(11Z)-octadecenoyl, 18:1(11Z)/18:1(11Z)) + pinolenic acid (18:3(5Z,9Z,12Z))
